8-(3-(2-chloro-10H-phenothiazin-10-yl)propyl)-1-thia-4,8-diazaspiro(4.5)decan-3-one
Homo sapiens, Comparative Toxicogenomics Database, MeSH C586072

8-(3-(2-chloro-10H-phenothiazin-10-yl)propyl)-1-thia-4,8-diazaspiro(4.5)decan-3-one results in decreased activity of protein:
- KCNH2 (PMID 28551711)
